One subsystem of iCstrKCNa01FB23 (BioModels MODEL2304270005), a genome-scale metabolic model of Corynebacterium striatum: 11 reactions and 13 genes.

- L-Aspartate + ATP ⇌ 4-Phospho-L-aspartate + ADP in the cytosol. Aspartate kinase (EC 2.7.2.4), encoded by WP_086892249.
- L-Aspartate 4-semialdehyde + NADP+ + Phosphate ⇌ 4-Phospho-L-aspartate + H+ + NADPH in the cytosol. Aspartate-semialdehyde dehydrogenase (EC 1.2.1.11), encoded by WP_086892248.
- L-Homoserine + NAD+ ⇌ L-Aspartate 4-semialdehyde + H+ + NADH in the cytosol. HSDx (EC 1.1.1.3), encoded by WP_086891583.
- L-Homoserine + NADP+ ⇌ L-Aspartate 4-semialdehyde + H+ + NADPH in the cytosol. Homoserine dehydrogenase (NADPH) (EC 1.1.1.3), encoded by WP_086891583.
- H2O + N-Succinyl-LL-2,6-diaminoheptanedioate → LL-2,6-Diaminoheptanedioate + Succinate in the cytosol. Succinyl-diaminopimelate desuccinylase (EC 3.5.1.18), encoded by WP_086891635 or WP_086892304.
- LL-2,6-Diaminoheptanedioate ⇌ Meso-2,6-Diaminoheptanedioate in the cytosol. Diaminopimelate epimerase (EC 5.1.1.7), encoded by WP_086891211.
- Meso-2,6-Diaminoheptanedioate + H+ → CO2 + L-Lysine in the cytosol. Diaminopimelate decarboxylase (EC 4.1.1.20), encoded by WP_086891584.
- Meso-2,6-Diaminoheptanedioate + ATP + UDP-N-acetylmuramoyl-L-alanyl-D-glutamate → ADP + H+ + Phosphate + UDP-N-acetylmuramoyl-L-alanyl-D-gamma-glutamyl-meso-2,6-diaminopimelate in the cytosol. UDP-N-acetylmuramoyl-L-alanyl-D-glutamyl-meso-2,6-diaminopimelate synthetase (EC 6.3.2.13), encoded by WP_086891057 or WP_086892256.
- D-Alanyl-D-alanine + ATP + UDP-N-acetylmuramoyl-L-alanyl-D-gamma-glutamyl-meso-2,6-diaminopimelate → ADP + H+ + Phosphate + UDP-N-acetylmuramoyl-L-alanyl-D-glutamyl-meso-2,6-diaminopimeloyl-D-alanyl-D-alanine in the cytosol. UDP-N-acetylmuramoyl-L-alanyl-D-glutamyl-meso-2,6-diaminopimeloyl-D-alanyl-D-alanine synthetase (EC 6.3.2.10), encoded by WP_086891058.
- 2-Oxoglutarate + N-Succinyl-LL-2,6-diaminoheptanedioate ⇌ L-Glutamate + N-Succinyl-2-L-amino-6-oxoheptanedioate in the cytosol. Succinyldiaminopimelate transaminase (EC 2.6.1.17), encoded by WP_086891642 or WP_086891794.
- H2O + Succinyl-CoA + 2,3,4,5-Tetrahydrodipicolinate → CoA + N-Succinyl-2-L-amino-6-oxoheptanedioate in the cytosol. Tetrahydrodipicolinate succinylase (EC 2.3.1.117), encoded by WP_086891637.

Subsystem: Lysine biosynthesis